EC 3.4.24.B3: matrix metalloproteinase-11 (BRENDA) (part 3 of 3)

Protein in Xenopus laevis: mmp11 (Q11005) (precursor) [Boeckmann 2003]; studied in [Amano 2005, Amano 2004, Fu 2005, Shi 2007, Mathew 2009, Mathew 2010]; MMP11 (Q71VB9) (fragment) [Fu 2006]
Natural substrates and products in Xenopus laevis: protein + H2O -> peptides [Boeckmann 2003]; laminin receptor precursor + H2O -> ? (laminin receptor precursor is a likely in vivo substrate of stromelysin-3. Its cleavage may alter cell-extracellular matrix interaction, thus playing a role in mediating the effects of stromelysin-3 on cell fate and behavior observed during development and pathogenesis. Human laminin receptor precursor is cleaved by stromelysin-3 at the same two sites as in Xenopus laminin receptor precursor, yielding two N-terminal fragments of sizes identical to the corresponding Xenopus laminin receptor precursor fragments due to amino acid insertion in the C-terminus part of Xenopus laminin receptor precursor) [Amano 2005]; the enzyme regulates cell fate and tissue morphogenesis through direct or indirect remodeling of extracellular matrix [Fu 2005]; stromelysin-3 expression, in the absence of thyroid hormone, causes significant muscle cell death in the tail of premetamorphic transgenic tadpoles. On the other hand, only relatively low levels of epidermal cell death are induced by precocious thyroid hormone expression in the tail [Mathew 2009]
Substrates and products in Xenopus laevis: laminin receptor precursor + H2O -> ? [Amano 2005, Shi 2007]; Human alpha1-proteinase inhibitor + H2O -> ? (preferred cleavage site: (A)/(G/A)(A)(M)(F/A)(L) (P3-P3') inability of Xenopus alpha1-proteinase inhibitor to be cleaved) [Amano 2004]
Activators (+) in Xenopus laevis: thyroid hormone T3 (ST3 transcription is highly upregulated by thyroid hormone T3, T3 induces strong activation of the promoter through the intronic thyroid hormone response element) [Fu 2006]; thyroid hormone T3 [Shi 2007]
Function in Xenopus laevis: physiological function (role of MMP11 or stromelysin-3, during the thyroid hormone-dependent amphibian metamorphosis, a process that resembles the so-called postembryonic development in mammals, overview. The metamorphosis requires the removal of unwanted larval cells through programmed cell death, or apoptosis, and proliferation followed by differentiation of adult cell types. Stromelysin-3 controls apoptosis in different tissues via at least two distinct mechanisms, detailed overview) [Mathew 2010]
Expression in Xenopus laevis: up-regulated (ST3 is thyroid hormone T3-inducible in Xenopus laevis. the mRNA is strongly upregulated by stage 58 in the tadpole intestine, prior to any detectable epithelial apoptosis) [Mathew 2010]
Localisation in Xenopus laevis: cytoplasm [Fu 2006]
Source tissue in Xenopus laevis: carcinoma cell (high level) [Amano 2005]; epithelial cell (expression of wild-type stromelysin-3 leads to extracellular matrix degradation and larval epithelial cell death in the intestine. Stromelysin-3 plays a role in remodeling of extracellular matrix, as a mechanism of T3-induced apoptosis during intestinal metamorphosis) [Fu 2005]; fibroblast [Fu 2005, Shi 2007]; intestine (expression of wild-type stromelysin-3 leads to extracellular matrix degradation and larval epithelial cell death in the intestine. Stromelysin-3 plays a role in remodeling of extracellular matrix, as a mechanism of T3-induced apoptosis during intestinal metamorphosis) [Fu 2005]; oocyte [Fu 2006]; epithelial cell [Shi 2007]; intestine [Shi 2007, Mathew 2010]; skin [Shi 2007]; tadpole (stromelysin-3 expression, in the absence of thyroid hormone, causes significant muscle cell death in the tail of premetamorphic transgenic tadpoles. On the other hand, only relatively low levels of epidermal cell death are induced by precocious thyroid hormone expression in the tail) [Mathew 2009]; epithelium (larval intestinal) [Mathew 2010]; ST3 expression during amphibian metamorphosis, strong spatiotemporal correlation of its expression with apoptosis in various organs, overview [Mathew 2010]; tadpole (ST3 has little expression in premetamorphic tadpoles, but reaches very high levels by stage 60 when cell death is at high levels in the larval epithelium. It is absent by the end of metamorphosis) [Mathew 2010]
Variants in Xenopus laevis: transgenic overexpression in tadpoles of ST3 alone is able to induce larval epithelial apoptosis, accompanied by the activation of fibroblasts (i.e. with enriched rough endoplasmic reticulum) just beneath the epithelium and cell-cell contacts between epithelial cells and the fibroblasts. Transgenic overexpression of ST3 preferentially induces apoptosis in the muscles of the tadpole tail, but also in the epidermis, low levels in the connective tissue underlying epidermis [Mathew 2010]
Cloning in Xenopus laevis: expressed in Escherichia coli TOP 10 cells [Fu 2006]
Names used in Xenopus laevis: M10.007 (Merops-ID) [Boeckmann 2003]; matrix metalloproteinase-11 [Boeckmann 2003, Shi 2007]; MMP-11 [Boeckmann 2003]; ST3 [Boeckmann 2003, Amano 2004, Fu 2006, Shi 2007, Mathew 2009, Mathew 2010]; MMP11 [Amano 2004, Fu 2006, Shi 2007, Mathew 2010]; MMP stromelysin-3 [Mathew 2009]; stromelysin-3 [Mathew 2009, Mathew 2010]; the enzyme belongs to the matrix metalloproteinase superfamily of Zn2+-dependent proteases [Mathew 2010]

Protein in Canis lupus familiaris: MMP-11 (D6R1X0) [Sunil Kumar 2013, Sahoo 2014, Sunil Kumar 2012]
Substrates and products in Canis lupus familiaris: casein + H2O -> ? [Sunil Kumar 2013, Sahoo 2014]; enzyme shows mild caseinolytic activity [Sahoo 2014]
Activators (+) in Canis lupus familiaris: 4-aminophenylmercuric acetate [Sunil Kumar 2013, Sahoo 2014]; Trypsin [Sunil Kumar 2013, Sahoo 2014]
Inhibitors (-) in Canis lupus familiaris: EDTA [Sunil Kumar 2013, Sahoo 2014]; 1,10-phenanthroline [Sahoo 2014]; TIMP-1 (tissue inhibitor of metalloproteinases) [Sahoo 2014]
Function in Canis lupus familiaris: physiological function (the enzyme plays a significant role in the turnover of extracellular matrix constituents) [Sunil Kumar 2013]
Expression in Canis lupus familiaris: up-regulated (enzyme expression is upregulated 4323times in canine mammary tumor state compared to normal mammary gland tissue) [Sunil Kumar 2012]
Source tissue in Canis lupus familiaris: mammary tumor cell [Sunil Kumar 2013, Sunil Kumar 2012]; mammary carcinoma cell [Sahoo 2014]; papillary adenocarcinoma cell [Sahoo 2014]; mammary gland [Sunil Kumar 2012]
Subunits in Canis lupus familiaris: x * 120000, SDS-PAGE [Sahoo 2014]
Molecular weight in Canis lupus familiaris: 120000 Da (x * 120000, SDS-PAGE) [Sahoo 2014]
Cloning in Canis lupus familiaris: the enzyme lacking the signal and propeptide is expressed in Escherichia coli [Sunil Kumar 2013]
Purification in Canis lupus familiaris: Cibacron-Blue 3GA-CL agarose column chromatography, gelatin Sepharose column chromatography, and heparin Sepharose column chromatography [Sahoo 2014]
Names used in Canis lupus familiaris: MMP-11 [Sunil Kumar 2013, Sahoo 2014, Sunil Kumar 2012]; stromelysin-3 [Sahoo 2014]

Protein in Gallus gallus: F1NBH2 [Paul 2017]
Substrates and products in Gallus gallus: casein + H2O -> ? [Paul 2017]; Gelatin + H2O -> ? [Paul 2017]; the recombinant peptide exhibits both caseinolytic and gelatinase activities without requiring activation by 4-aminophenylmercuric acetate [Paul 2017]
Metals and ions in Gallus gallus: Ca2+ (required) [Paul 2017]; Zn2+ (a zinc-dependent endopeptidase) [Paul 2017]
Localisation in Gallus gallus: extracellular (the enzyme has a secretory signal) [Paul 2017]
Post-translational modification in Gallus gallus: proteolytic modification (the proform of the enzyme has a propeptide) [Paul 2017]
Variants in Gallus gallus: recombinant production of a thioredoxin-tagged bioactive recombinant chicken MMP-11 (cMMP-11) peptide excluding the secretory signal and propeptide [Paul 2017]
Subunits in Gallus gallus: x * 54500, recombinant His-tagged enzyme lacking the propeptide and the signal pepitde, SDS-PAGE [Paul 2017]
pH optimum in Gallus gallus: 8.8 (assay at) [Paul 2017]
Temperature optimum in Gallus gallus: 37 °C (assay at) [Paul 2017]
Cloning in Gallus gallus: from chicken embryo, functional recombinant overexpression of His-tagged enzyme lacking the propeptide and the signal pepitde in Escherichia coli strain BL21(DE3) T7 Express lysY [Paul 2017]
Purification in Gallus gallus: recombinant His-tagged modified enzyme from Escherichia coli BL21(DE3) T7 Express lysY by nickel affinity chromatography under denaturing condition (8 M urea, 100 mM phosphate buffer, 10 mM Tris-HCl, pH 7.8) and slow dialysis [Paul 2017]
Application in Gallus gallus: medicine (being selectively expressed in tumor tissues, MMP-11 is a promising target for immunotherapy against tumors) [Paul 2017]
Names used in Gallus gallus: MMP-11 [Paul 2017]

Protein in Danio rerio: studied in [Jenkins 2016]
Metals and ions in Danio rerio: Zn2+ (a zinc-dependent endopeptidase) [Jenkins 2016]
Function in Danio rerio: physiological function (the enzyme is involved in skeletal muscle development in zebrafish, morphogenesis of the myotendinous junction (MTJ), overview. Mmp11 localization to the MTJ is regulated by laminin. Laminin polymerization indirectly promotes fibronectin (Fn) downregulation at the MTJ, via a matrix metalloproteinase 11 (Mmp11)-dependent mechanism. Laminin deposition and organization is required for localization of Mmp11 to the MTJ, where Mmp11 is both necessary and sufficient for Fn downregulation in vivo. Furthermore, reduction of residual Mmp11 in laminin mutants promotes a Fn-rich MTJ that partially rescues skeletal muscle architecture. Mmp11 is necessary and sufficient for fibronectin downregulation) [Jenkins 2016]
Localisation in Danio rerio: extracellular [Jenkins 2016]; extracellular matrix [Jenkins 2016]
Source tissue in Danio rerio: embryo [Jenkins 2016]; skeletal muscle (localization to the myotendinous junction (MTJ), laminin is necessary to recruit/retain Mmp11 at the MTJ. Mmp11 is strongly expressed at the MTJ in zebrafish at 2 days post fertilization. Mmp11 expression throughout primary muscle development) [Jenkins 2016]
Cloning in Danio rerio: stable recombinant overexpresison of GFP-tagged enzyme in zebrafish [Jenkins 2016]
Names used in Danio rerio: matrix metalloproteinase 11 [Jenkins 2016]; MMP11 [Jenkins 2016]; stromelysin-3 [Jenkins 2016]

Protein in Mus musculus BALB/c: Balb/c mice [Peruzzi 2009, Brasse 2010]

References:
[Boeckmann 2003] Boeckmann, B.; Bairoch, A.; Apweiler, R.; Blatter, M.C.; Estreicher, A.; Gasteiger, E.; Martin M.J.; Michoud, K.; O'Donovan, C.; Phan, I.; Pilbout, S.; Schneider, M. The SWISS-PROT protein knowledgebase and its supplement TrEMBL (2003), Nucleic Acids Res., 31, 365-370.
[Amano 2005] Amano, T.; Kwak, O.; Fu, L.; Marshak, A.; Shi, Y.B. The matrix metalloproteinase stromelysin-3 cleaves laminin receptor at two distinct sites between the transmembrane domain and laminin binding sequence within the extracellular domain (2005), Cell Res., 15, 150-159.
[Amano 2004] Amano, T.; Fu, L.; Sahu, S.; Markey, M.; Shi, Y.B. Substrate specificity of Xenopus matrix metalloproteinase stromelysin-3 (2004), Int. J. Mol. Med., 14, 233-239.
[Fu 2005] Fu, L.; Ishizuya-Oka, A.; Buchholz, D.R.; Amano, T.; Matsuda, H.; Shi, Y.B. A causative role of stromelysin-3 in extracellular matrix remodeling and epithelial apoptosis during intestinal metamorphosis in Xenopus laevis (2005), J. Biol. Chem., 280, 27856-27865.
[Fu 2006] Fu, L.; Tomita, A.; Wang, H.; Buchholz, D.R.; Shi, Y.B. Transcriptional regulation of the Xenopus laevis stromelysin-3 gene by thyroid hormone is mediated by a DNA element in the first intron (2006), J. Biol. Chem., 281, 16870-16878.
[Shi 2007] Shi, Y.B.; Fu, L.; Hasebe, T.; Ishizuya-Oka, A. Regulation of extracellular matrix remodeling and cell fate determination by matrix metalloproteinase stromelysin-3 during thyroid hormone-dependent post-embryonic development (2007), Pharmacol. Ther., 116, 391-400.
[Mathew 2009] Mathew, S.; Fu, L.; Fiorentino, M.; Matsuda, H.; Das, B.; Shi, Y.B. Differential regulation of cell type specific apoptosis by stromelysin-3: A potential mechanism via the cleavage of the laminin receptor during tail resorption in Xenopus laevis (2009), J. Biol. Chem., 284, 18545-18556.
[Mathew 2010] Mathew, S.; Fu, L.; Hasebe, T.; Ishizuya-Oka, A.; Shi, Y.B. Tissue-dependent induction of apoptosis by matrix metalloproteinase stromelysin-3 during amphibian metamorphosis (2010), Birth Defects Res. C Embryo Today, 90, 55-66.
[Peruzzi 2009] Peruzzi, D.; Mori, F.; Conforti, A.; Lazzaro, D.; De Rinaldis, E.; Ciliberto, G.; La Monica, N.; Aurisicchio, L. MMP11: a novel target antigen for cancer immunotherapy (2009), Clin. Cancer Res., 15, 4104-4113.
[Brasse 2010] Brasse, D.; Mathelin, C.; Leroux, K.; Chenard, M.P.; Blaise, S.; Stoll, I.; Tomasetto, C.; Rio, M.C. Matrix metalloproteinase 11/stromelysin-3 exerts both activator and repressor functions during the hematogenous metastatic process in mice (2010), Int. J. Cancer, 127, 1347-1355.
[Sunil Kumar 2013] Sunil Kumar, B.V.; Kumar, K.A.; Padmanath, K.; Sharma, B.; Kataria, M. Heterologous expression and functional characterization of matrix metalloproteinase-11 from canine mammary tumor (2013), Anim. Biotechnol., 24, 31-43.
[Sahoo 2014] Sahoo, S.; Kataria, M.; Maiti, S. Isolation and characterization of stromelysin-3 (MMP-11) like protein from a case of mammary carcinoma in dog (2014), Indian J. Anim. Res., 49, 127-131.
[Sunil Kumar 2012] Sunil Kumar, B.V.; Kataria, M. Identification of matrix metalloproteinase-11 as a predictive canine mammary tumor marker based on gene expression profiling (2012), Natl. Acad. Sci. Lett., 35, 535-539.
[Paul 2017] Paul, R.K.; Kumar, M.; Kataria, M. Production of a bioactive recombinant chicken matrix metalloproteinase-11 peptide in Escherichia coli (2017), Biotechnol. Appl. Biochem., 64, 555-563 .
[Jenkins 2016] Jenkins, M.H.; Alrowaished, S.S.; Goody, M.F.; Crawford, B.D.; Henry, C.A. Laminin and matrix metalloproteinase 11 regulate fibronectin levels in the zebrafish myotendinous junction (2016), Skeletal Muscle, 6, 18 .